cbl mediated ligand-induced downregulation of egf receptors pathway
Signed pathway graph from BioCarta. Organism: Homo sapiens.

- EGF/EGF R/ubiquitin activates or gives rise to (+) EGF/EGF R/ubiquitin (cytoplasm)
- EGF/EGF R/ubiquitin promotes (+) protein ubiquitination (process)
- EGF/EGF R/ubiquitin (cytoplasm) promotes (+) degradation (process)
- END promotes (+) protein ubiquitination (process)
- GRB2 promotes (+) protein ubiquitination (process)
- PKC activates or gives rise to (+) EGF/EGF R
- SH3KBP1 promotes (+) protein ubiquitination (process)
- chloroquine suppresses (-) degradation (process)
- leupeptin suppresses (-) degradation (process)
- EGF is released or formed from EGF/EGF R
- EGF R/SRC/EGF is a complex of EGF R/SRC, EGF
- EGF R/SRC/EGF activates or gives rise to (+) CBL
- EGF R/SRC/EGF promotes (+) protein ubiquitination (process)
- CBL promotes (+) protein ubiquitination (process)
- EGFR is released or formed from EGF/EGF R
- EGFR activates or gives rise to (+) EGFR
- EGF/EGF-R is a complex of EGFR, EGF
- EGF/EGF-R activates or gives rise to (+) EGF/EGF R

Genes (8): CBL, EGF, EGFR, ENG, GRB2, PRRT2, SH3KBP1, SRC